One subsystem of Richards2016 - Genome-scale metabolic reconstruction of Methanococcus maripaludis (iMR539) (BioModels BIOMD0000001099), a genome-scale metabolic model of Methanococcus maripaludis: 2 reactions and 3 genes.

reaction | equation | compartment | EC | gene rule | PMID
L-Aspartate:2-oxoglutarate aminotransferase | Oxaloacetate + Pretyrosine <=> L-Aspartate + Prephenate | cytosol | 2.6.1.57, 2.6.1.78 | MMP1072 or MMP1527 | -
Prephenate hydro-lyase (decarboxylating) | H+ + Prephenate => CO2 + H2O + Phenylpyruvate | cytosol | 4.2.1.51, 4.2.1.91 | MMP1528 | -

Subsystem: Phenylalanine and Tyrosine Branches from Chorismate